EC 3.4.24.63: meprin B (BRENDA) (part 1 of 5)
Reaction: Hydrolysis of proteins, including azocasein, and peptides. Hydrolysis of -His5-/-Leu-, -Leu6-/-Cys-, -Ala14-/-Leu- and -Cys19-/-Gly- bonds in insulin B chain
Class: Hydrolases > Acting on peptide bonds (peptidases) > Metalloendopeptidases
Synonyms: More, Meprin b, beta-secretase, meprin metalloproteinase, metalloprotease meprin B, meprin B metalloprotease, mouse meprin beta, mephrin beta, meprin metalloproteinase beta, meprinbeta, metalloprotease meprin, meprin beta, MEP1B, meprin metalloprotease, procollagen proteinase, meprin beta metalloproteinase, meprin-beta, meprin A subunit beta, h-meprin beta, metalloprotease meprin beta, Mmepb, Rmepb, metalloproteinase meprin beta, cell surface sheddase

Protein in Homo sapiens: studied in [Wolz 1995, Ambort 2010, Garcํa-Caballero 2011, Jefferson 2011, Becker-Pauly 2015]; MEP1B (Q16820) [Herzog 2005, Madoux 2014, Arnold 2015, Li 2014, Bien 2012, Keiffer 2014, Chaudhuri 2014, Prox 2015, Arolas 2012, Schulze 2018, Jaeckle 2015, Ramsbeck 2017, Schneppenheim 2017, Scharfenberg 2019, Chaudhuri 2016, Wichert 2019, Becker-Pauly 2016, Schaeffler 2019, Ramsbeck 2018, Schlenzig 2015]; MEP1B (Q16820) (gene MEP1B) [Broder 2013a]
Natural substrates and products in Homo sapiens: meprin B may play an important role in activation of the proinflammatory cytokine in various pathophysiological conditions [Herzog 2005]; whereas the expression of meprinbeta and tenascin-C does not overlap in normal colon tissue, inflamed lesions of the mucosa from patients with Crohn's disease exhibit many meprinbeta-positive leukocytes in regions where tenascin-C is strongly induced. At least under pathological conditions, meprinbeta might attack specific functional sites in tenascin-C that are important for its oligomerization and anti-adhesive activity [Ambort 2010]; tenascin-C + H2O -> ? (specific processing by meprinbeta, cleavage mechanism, overview. Meprinbeta-digested human tenascin-C is not able to interfere with fibronectin-mediated cell spreading, confirming cleavage in the anti-adhesive domain. Meprinbeta processing of human tenascin-C neutralizes its inhibitory effect on fibronectin-mediated cell spreading) [Ambort 2010]; meprin interacts with epithelial Na+ channel (ENaC) [Garcํa-Caballero 2011]; alpha-secretase + H2O -> ? (meprin beta-mediated activation of the alpha-secretase) [Broder 2013a]; amyloid precursor protein + H2O -> amyloid beta peptides (meprin beta initially sheds amyloid precursor protein, releasing different amyloid beta species with several cleavage sites identical with or proximal to the known beta-secretase cleavage site) [Broder 2013a]; amyloid precursor protein + H2O -> ? [Arnold 2015, Prox 2015, Jaeckle 2015]; dentin phosphoprotein + H2O -> ? [Arnold 2015]; dentin sialophosphoprotein + H2O -> ? [Arnold 2015]; mucin-2 + H2O -> ? [Arnold 2015]; Procollagen + H2O -> ? [Arnold 2015]; amyloid precursor protein + H2O -> amyloid precursor protein N-terminal fragments + amyloid beta protein (meprin beta can also process amyloid precursor protein in a manner reminiscent of beta-secretase, identification of cleavage sites of meprin beta in the amyloid beta sequence of the wild-type and Swedish mutant of amyloid precursor protein at positions p1 and p2, thereby generating amyloid beta variants starting at the first or second amino acid residue, mass spectrometry analysis, overview) [Bien 2012]; E-cadherin + H2O -> ? (an extracellular matrix-related substrate) [Prox 2015]; fibrillar procollagen type I + H2O -> fibrillar collagen type I + fibrillar collagen type I propeptide (the enzyme is capable of cleaving off the globular C- and N-terminal prodomains of fibrillar collagen type I and type III. Cleavage sites are at positions YYRA1218-/-1219DDAN and VRDR1227/-1228DLEV for the alpha1(I) chain, and additionally GGGY1108-/-1109DFGY for alpha2(I). For the N-terminal propeptide SYGY166-/-167DEKS (alpha1(I)) and AAQY81-/-82DGKG (alpha2(I)) are identified as meprin cleavage sites) [Prox 2015]
Natural substrates and products in Homo sapiens: fibrillar procollagen type III + H2O -> fibrillar collagen type III + fibrillar collagen type I propeptide (the enzyme is capable of cleaving off the globular C- and N-terminal prodomains of fibrillar collagen type I and type III) [Prox 2015]; Fibronectin + H2O -> ? (an extracellular matrix-related substrate) [Prox 2015]; MMP1 protein + H2O -> ? (an extracellular matrix-related substrate) [Prox 2015]; Muc2 protein + H2O -> ? (an extracellular matrix-related substrate) [Prox 2015]; nidogen 1 + H2O -> ? (an extracellular matrix-related substrate) [Prox 2015]; tenascin-C + H2O -> ? (an extracellular matrix-related substrate) [Prox 2015]; amyloid precursor protein + H2O -> ? (meprin beta cleaves amyloid precursor protein at the beta-secretase site, giving rise to amyloidogenic peptides) [Arolas 2012]; meprin beta preferentially cleaves substrates with acidic amino acids in P1'-position [Schulze 2018]; pro-collagen I + H2O -> collagen I + collagen I propeptide (maturation) [Schneppenheim 2017]; amyloid precursor protein + H2O -> ? (APP, cleavage mechanism by meprin beta, overview) [Scharfenberg 2019]; ADAM10 + H2O -> ? (i.e. a disintegrin and metalloproteinase 10) [Wichert 2019]; ADAM17 + H2O -> ? (i.e. a disintegrin and metalloproteinase 17) [Wichert 2019]; ADAM9 + H2O -> ? (i.e. a disintegrin and metalloproteinase 9) [Wichert 2019]; amyloid precursor protein + H2O -> ? (APP, the precursor protein is cleaved by meprin beta in distinct ways, either at the beta-secretase site resulting in increased levels of amyloid beta (Abeta) peptides, or at the N-terminus releasing 11 kDa, and 20 kDa peptide fragments. The N-terminal 11 kDa and 20 kDa peptide fragments represent physiological cleavage products) [Becker-Pauly 2016]; angiotensin II + H2O -> ? [Becker-Pauly 2015]; bradykinin + H2O -> ? [Becker-Pauly 2015]; Collagen IV + H2O -> ? [Becker-Pauly 2015]; Fibronectin + H2O -> ? [Becker-Pauly 2015]; gastrin + H2O -> ? [Becker-Pauly 2015]; laminin V + H2O -> ? [Becker-Pauly 2015]; nidogen 1 + H2O -> ? [Becker-Pauly 2015]
Substrates and products in Homo sapiens: azocasein + H2O -> ? (poor substrate) [Wolz 1995]; no substrates are nitrobradykinin [Wolz 1995]; member of astacin family [Wolz 1995]; N-Benzoyl-Tyr 4-aminobenzoate + H2O -> ? (rat or human enzyme, cleaves arylamide bond) [Wolz 1995]; interleukin-1beta precursor + H2O -> interleukin-1beta + interleukin-1beta propeptide (proteolytic cleavage to a biologically active form) [Herzog 2005]; tenascin-C + H2O -> tenascin-C peptide fragments (mapping of proteolytic fragments generated by meprinbeta from the chicken tenascin-C and the human recombinant 250 kDa TN-C variant. In chicken tenascin-C, meprinbeta processes all three major splicing variants by removal of 10 kDa N-terminal and 38 kDa C-terminal peptides, leaving a large central part of subunits intact. A similar cleavage pattern exists for large human tenascin-C variant where two N-terminal peptides of 10 and 15 kDa and two C-terminal fragments of 40 and 55 kDa are removed from the intact subunit. N-terminal sequencing reveals the exact amino acid positions of cleavage sites. In both chicken and human tenascin-C N-terminal cleavages occur just before and/or after the heptad repeats involved in subunit oligomerization. In the human protein, an additional cleavage site is identified in the alternative fibronectin type III repeat, and a unique cleavage by meprinbeta is located to the 7th constant fibronectin type III repeat in both chicken and human tenascin-C, cleavage at this site removes the C-terminal domain involved in its anti-adhesive activity) [Ambort 2010]; amyloid precursor protein + H2O -> ? (APP Is Processed by meprin beta in Vivo) [Jefferson 2011]; antileucoproteinase + H2O -> ? (a serine protease inhibitor) [Broder 2013a]; elafin + H2O -> ? (a serine protease inhibitor) [Broder 2013a]; lymphoepithelial Kazal-type-related inhibitor + H2O -> ? (a serine protease inhibitor) [Broder 2013a]; enzyme cleavage specificity, overview [Broder 2013a]; (7-methoxycoumarin-4-yl)acetyl-YVADAPK-(K-epsilon-DNP)-NH2 + H2O -> ? [Madoux 2014]; (7-methyloxycoumarin-4-yl)acetyl-EDEDED-NH2-(2,4-dinitrophenyl) + H2O -> ? [Arnold 2015]; amyloid precursor protein + H2O -> ? (recombinant soluble human APP695, cleavage at the beta-secretase site) [Arnold 2015]; Abz-VKMDAE-EDDnp + H2O -> ? (wild-type beta-site fluorogenic substrate sequence) [Bien 2012]; Abz-VNLDAE-EDDnp + H2O -> ? (Swedish mutant beta-site fluorogenic substrate sequence) [Bien 2012]; amyloid precursor protein + H2O -> amyloid precursor protein N-terminal fragments + amyloid beta protein (catalytic properties and cleavage sites of meprin beta within different amyloid precursor protein peptides, overview) [Bien 2012]
Substrates and products in Homo sapiens: amyloid precursor protein APP751 + H2O -> amyloid precursor protein N-terminal fragments + amyloid beta protein (recombinant human substrate, coexpressed with the enzyme in HEK-293T cells, or exogenous soluble meprin beta incubated with APP751 stably overexpressing 7WD10 cells, is able to produce amyloid precursor fragment N-APP20) [Bien 2012]; interleukin-6 + H2O -> ? (recombinant human substrate expressed in eukaryotic B9 cell line, inactivation. Human meprin B cleaves 35% and 65% of human interleukin-6 of about 22 kDa to a smaller product of about 21 kDa within 30 min and 2 h, respectively) [Keiffer 2014]; sheddase mechanism of meprin beta, overview [Arolas 2012]; KKGYVADAP-4-nitroanilide + H2O -> KKGYVA + DAP-4-nitroanilide [Schulze 2018]; KKGYVADAP-7-amido-4-methylcoumarin + H2O -> KKGYVA + DAP-7-amido-4-methylcoumarin [Schulze 2018]; the cleavage of a meprin beta substrate leads to generation of the prolyl tripeptidyl aminopeptidase (PtP, EC 3.4.14.12) substrate, and the activity of PtP results in release of a chromophore or fluorophore, coupled assay method evaluation, overview [Schulze 2018]; (7-methyloxycoumarin-4-yl)acetyl-EDEDED-(K-epsilon-2,4-dinitrophenyl) + H2O -> ? [Jaeckle 2015]; pro-collagen I + H2O -> collagen I + collagen I propeptide (cleavage of the C-terminal pro-domain) [Schneppenheim 2017]; amyloid precursor protein + H2O -> ? (APP, cleavage mechanism by meprin beta, overview. Generation of truncated Abeta2-x peptides) [Scharfenberg 2019]; comparison of cleavage sites of BACE-1 (EC 3.4.23.46) and meprin beta on APP wild-type and APPswe isoform. The protective A673T mutation in amyloid precursor protein (APP) results in reduced Abeta levels in patients, also prevents from meprin beta cleavage at position p2. Alterations of the amino acid composition close to the beta-secretase cleavage site may inhibit meprin beta activity on the generation of N-terminal truncated Abeta peptides [Scharfenberg 2019]; ADAM10 + H2O -> ? (i.e. a disintegrin and metalloproteinase 10, reombinant C-terminally Myc-tagged substrate, recombinant N-terminally Strep-tagged meprin beta cleaves the ADAM10 prodomain at amino acids Gln198/Glu199 and Glu199/Glu200) [Wichert 2019]; ADAM17 + H2O -> ? (i.e. a disintegrin and metalloproteinase 17, reombinant C-terminally Myc-tagged substrate) [Wichert 2019]; ADAM9 + H2O -> ? (i.e. a disintegrin and metalloproteinase 9, reombinant C-terminally Myc-tagged substrate, recombinant N-terminally Strep-tagged meprin beta cleaves the ADAM9 prodomain at amino acids Gly189/Asp190 and Glu191/Glu192) [Wichert 2019]
Substrates and products in Homo sapiens: specific N-terminal processing of ADAM9, 10, and 17 by meprin beta and identification of cleavage sites within their prodomains. Direct interaction of meprin beta and ADAM proteases. Meprin beta specifically cleaves ADAM9, 10, and 17 N-terminal of the furin cleavage site [Wichert 2019]; amyloid precursor protein + H2O -> ? (APP, the precursor protein is cleaved by meprin beta in distinct ways, either at the beta-secretase site resulting in increased levels of amyloid beta (Abeta) peptides, or at the N-terminus releasing 11 kDa, and 20 kDa peptide fragments) [Becker-Pauly 2016]; Abz-YVAEAPK(Dnp)G-OH + H2O => ? [Ramsbeck 2018]; Abz-MGWMDEIDK(Dnp)SG-OH + H2O -> Abz-MGWM + DEIDK(Dnp)SG-OH [Schlenzig 2015]; Abz-YVAEAPK(Dnp)G-OH + H2O -> ? [Schlenzig 2015]
Metals and ions in Homo sapiens: Zn2+ (zinc-metalloprotease) [Ambort 2010]; Zn2+ (a metalloprotease) [Broder 2013a, Prox 2015]; Zn2+ (a zinc metalloproteinase) [Madoux 2014, Ramsbeck 2017, Schaeffler 2019, Ramsbeck 2018]; Ca2+ (physiologic calcium concentrations display a dual role by (1) directly inhibiting meprin beta activity and (2) supporting meprin beta folding during biosynthesis) [Arnold 2015]; Zn2+ (metalloprotease) [Bien 2012]; Zn2+ (required, zinc metalloprotease) [Keiffer 2014]; Zn2+ (meprin beta is a metalloprotease of the astacin family characterized by a conserved zinc-binding motif (HExxHxxGFxHExxRxDR)) [Chaudhuri 2014]; Zn2+ (metalloproteinase) [Arolas 2012]; Ca2+ (required) [Schulze 2018]; Zn2+ (required, a zinc-metalloprotease) [Schulze 2018]; Zn2+ (zinc-dependent metalloendoprotease) [Schulze 2018, Becker-Pauly 2015]; Zn2+ (a zinc metalloprotease) [Jaeckle 2015]; Zn2+ (a zinc-dependent metalloprotease) [Schneppenheim 2017, Scharfenberg 2019, Chaudhuri 2016, Wichert 2019, Becker-Pauly 2016]; Zn2+ (a single-zinc metalloendoprotease) [Schlenzig 2015]
Activators (+) in Homo sapiens: meprin beta is expressed as an inactive zymogen and requires proteolytic maturation by tryptic serine proteases, e.g. by matriptase-2 (MT2), but not by TMPRSS4 or pancreatic trypsin [Jaeckle 2015]; the pro-enzyme is activated by proteoltyic cleavage of a propeptide [Scharfenberg 2019]
Inhibitors (-) in Homo sapiens: actinonin [Garcํa-Caballero 2011, Broder 2013a, Madoux 2014, Bien 2012, Keiffer 2014, Ramsbeck 2017, Chaudhuri 2016, Schlenzig 2015]; batimastat [Broder 2013a, Chaudhuri 2016]; captopril [Broder 2013a, Chaudhuri 2016]; DL-Pro-DL-Leu-Gly-NH2 [Broder 2013a]; fetuin-A [Broder 2013a, Jaeckle 2015]; galardin [Broder 2013a]; no inhibition by cystatin C [Broder 2013a]; N-[1-[(1-amino-1-oxopropan-2-yl)amino]-3-(naphthalen-1-yl)-1-oxopropan-2-yl]-4-(hydroxyamino)-2-(2-methylpropyl)pent-4-enamide [Broder 2013a]; N-[4-(hydroxyamino)-2-(2-methylpropyl)pent-4-enoyl]-3-methylvalyl-N-(2-aminoethyl)-DL-alaninamide [Broder 2013a]; N4-hydroxy-N1-[3-(1H-indol-3-yl)-1-(methylamino)-1-oxopropan-2-yl]-2-(2-methylpropyl)butanediamide [Broder 2013a]; 3-[(E)-[4-formyl-5-hydroxy-6-methyl-3-[(phosphonooxy)methyl]pyridin-2-yl]diazenyl]-7-nitronaphthalene-1,5-disulfonic acid (competitive inhibition, binding occurs in meprin beta active site) [Madoux 2014]; inhibitor screening, overview [Madoux 2014]; NF449 (Nf449 is a suramin analogue, mixed competitive/noncompetitive inhibition, binding occurs in meprin beta active site) [Madoux 2014]; Ca2+ (calcium negatively regulates meprin beta activity and attenuates substrate cleavage) [Arnold 2015]; binding sites and binding structure of hydroxamic acid derivative inhibitors, molecular dynamics simulation study, overview [Chaudhuri 2014]; Pro-Leu-Gly-hydroxamate (binding structure in S subsites, overview. A decrease in solvent accessibility values at specific residues upon inhibitor binding occurs. The S subsite of the enzyme interacts with residues at P site of the inhibitor) [Chaudhuri 2014]; actinonin (a hydroxamate derivate and naturally occurring compound produced in actinomycetes. Hydroxamate inhibitors chelate the zinc ion in the active site) [Prox 2015]; 3-[[(3-carboxyphenyl)sulfonyl-[2-(hydroxyamino)-2-oxo-ethyl]amino]methyl]benzoic acid (hyperbolic noncompetitive/mixed-type inhibition; mixed type inhibition) [Schulze 2018]; 3-[[[2-(hydroxyamino)-2-oxo-ethyl]-(4-methoxyphenyl)sulfonylamino]methyl]benzoic acid (hyperbolic noncompetitive/mixed-type inhibition; mixed type inhibition) [Schulze 2018]; actinonin (mixed type inhibition) [Schulze 2018]; (4-[[2-(hydroxyamino)-2-oxoethyl]sulfamoyl]phenyl)acetic acid [Ramsbeck 2017]; 3-([(1,3-benzodioxol-5-ylsulfonyl)[2-(hydroxyamino)-2-oxoethyl]amino]methyl)benzoic acid [Ramsbeck 2017]; 3-([(biphenyl-4-ylsulfonyl)[2-(hydroxyamino)-2-oxoethyl]amino]methyl)benzoic acid [Ramsbeck 2017]
Inhibitors (-) in Homo sapiens: 3-([[(3-fluoro-4-methoxyphenyl)sulfonyl][2-(hydroxyamino)-2-oxoethyl]amino]methyl)benzoic acid [Ramsbeck 2017]; 3-([[(4-carboxyphenyl)sulfonyl][2-(hydroxyamino)-2-oxoethyl]amino]methyl)benzoic acid [Ramsbeck 2017]; 3-([[(4-fluorophenyl)sulfonyl][2-(hydroxyamino)-2-oxoethyl]amino]methyl)benzoic acid [Ramsbeck 2017]; 3-([[2-(hydroxyamino)-2-oxoethyl][(4-methoxyphenyl)sulfonyl]amino]methyl)benzoic acid (not only a potent inhibitor of meprin beta, but also a very potent inhibitor of MMP2, 9 and 13) [Ramsbeck 2017]; 3-[(3-carboxybenzyl)[2-(hydroxyamino)-2-oxoethyl]sulfamoyl]benzoic acid [Ramsbeck 2017]; 3-[([2-(hydroxyamino)-2-oxoethyl][[4-(trifluoromethoxy)phenyl]sulfonyl]amino)methyl]benzoic acid [Ramsbeck 2017]; 3-[[2-(hydroxyamino)-2-oxoethyl]sulfamoyl]benzoic acid [Ramsbeck 2017]; 3-[[3-(hydroxyamino)-3-oxopropyl]sulfamoyl]benzoic acid [Ramsbeck 2017]; 4-([[2-(hydroxyamino)-2-oxoethyl][(4-methoxyphenyl)sulfonyl]amino]methyl)benzoic acid [Ramsbeck 2017]; 4-[[2-(hydroxyamino)-2-oxoethyl]sulfamoyl]benzoic acid [Ramsbeck 2017]; structure-activity relationships of selective meprin beta inhibitors, synthesis and inhibitory potency, overview. Preference of meprin beta for acidic residues in the P1' position. Acidic modifications induce potent inhibition and over 100fold selectivity over other structurally related metalloproteases such as MMP-2 or ADAM10 [Ramsbeck 2017]; N-hydroxy-N2-(4-methoxybenzyl)-N2-[(4-methoxyphenyl)sulfonyl]glycinamide [Ramsbeck 2017]; N-hydroxy-N2-[(2-methoxy-4-methylphenyl)sulfonyl]glycinamide [Ramsbeck 2017]; N-hydroxy-N2-[(3-methoxyphenyl)sulfonyl]glycinamide [Ramsbeck 2017]; N-hydroxy-N2-[(4'-methoxybiphenyl-4-yl)sulfonyl]glycinamide [Ramsbeck 2017]; N-hydroxy-N2-[(4-methoxyphenyl)sulfonyl]-N2-(2-phenylethyl)glycinamide [Ramsbeck 2017]; N-hydroxy-N2-[(4-methoxyphenyl)sulfonyl]-N2-(3-methylbutyl)glycinamide [Ramsbeck 2017]; N-hydroxy-N2-[(4-methoxyphenyl)sulfonyl]-N2-methylglycinamide [Ramsbeck 2017]; N-hydroxy-N2-[(4-methoxyphenyl)sulfonyl]glycinamide [Ramsbeck 2017]; N-hydroxy-N2-[(4-phenoxyphenyl)sulfonyl]glycinamide [Ramsbeck 2017]; N-isobutyl-N-(4-methoxyphenylsulfonyl)glycyl hydroxamic acid (NNGH) [Ramsbeck 2017]; N-[2-(hydroxyamino)-2-oxoethyl]-N-[(4-methoxyphenyl)sulfonyl]-beta-alanine [Ramsbeck 2017]; N2-(2,3-dihydro-1,4-benzodioxin-6-ylmethyl)-N-hydroxy-N2-[(4-methoxyphenyl)sulfonyl]glycinamide [Ramsbeck 2017]; N2-(2,3-dihydro-1,4-benzodioxin-6-ylsulfonyl)-N-hydroxyglycinamide [Ramsbeck 2017]; N2-(bicyclo[2.2.1]hept-2-ylmethyl)-N-hydroxy-N2-[(4-methoxyphenyl)sulfonyl]glycinamide [Ramsbeck 2017]
Inhibitors (-) in Homo sapiens: N2-(biphenyl-4-ylsulfonyl)-N-hydroxyglycinamide [Ramsbeck 2017]; N2-benzyl-N-hydroxy-N2-[(4-methoxyphenyl)sulfonyl]glycinamide [Ramsbeck 2017]; N2-butyl-N-hydroxy-N2-[(4-methoxyphenyl)sulfonyl]glycinamide [Ramsbeck 2017]; N2-ethyl-N-hydroxy-N2-[(4-methoxyphenyl)sulfonyl]glycinamide [Ramsbeck 2017]; N2-[(2,4-dimethylphenyl)sulfonyl]-N-hydroxyglycinamide [Ramsbeck 2017]; N2-[(3,4-dimethoxyphenyl)sulfonyl]-N-hydroxyglycinamide [Ramsbeck 2017]; N2-[(3,5-dichloro-4-hydroxyphenyl)sulfonyl]-N-hydroxyglycinamide [Ramsbeck 2017]; N2-[(3-fluoro-4-methoxyphenyl)sulfonyl]-N-hydroxyglycinamide [Ramsbeck 2017]; N2-[(4'-chlorobiphenyl-4-yl)sulfonyl]-N-hydroxyglycinamide [Ramsbeck 2017]; N2-[(4'-fluorobiphenyl-4-yl)sulfonyl]-N-hydroxyglycinamide [Ramsbeck 2017]; N2-[(4-chlorophenyl)sulfonyl]-N-hydroxyglycinamide [Ramsbeck 2017]; N2-[(4-fluorophenyl)sulfonyl]-N-hydroxyglycinamide [Ramsbeck 2017]; N2-[(5-chloro-2-methylphenyl)sulfonyl]-N-hydroxyglycinamide [Ramsbeck 2017]; N2-[[4-chloro-3-(trifluoromethyl)phenyl]sulfonyl]-N-hydroxyglycinamide [Ramsbeck 2017]; N3-[(3-chloro-4-hydroxyphenyl)sulfonyl]-N-hydroxy-b-alaninamide [Ramsbeck 2017]; NF449 (a potent and partially selective inhibitor) [Ramsbeck 2017]; PPNDS (a potent and partially selective inhibitor) [Ramsbeck 2017]; [[2-(hydroxyamino)-2-oxoethyl][(4-methoxyphenyl)sulfonyl]amino]acetic acid [Ramsbeck 2017]; Ca2+ (inhibits, a negative regulator of meprin beta) [Schneppenheim 2017]; alterations of the amino acid composition close to the beta-secretase cleavage site may inhibit meprin beta activity on the generation of N-terminal truncated Abeta peptides [Scharfenberg 2019]; 1,10-phenanthroline [Chaudhuri 2016]; cystatin C [Chaudhuri 2016]; EDTA (enzyme binding structure, modelling) [Chaudhuri 2016]; fetuin A [Chaudhuri 2016]; galardin (enzyme binding structure, modelling) [Chaudhuri 2016]; analysis of binding sites of human meprins, screening of inhibitors by molecular dynamics simulation study, molecular docking, overview [Chaudhuri 2016]; Pro-Leu-Gly-hydroxamate (enzyme binding structure, modelling) [Chaudhuri 2016]; Ro-327315 [Chaudhuri 2016]; TAPI-0 [Chaudhuri 2016]; TAPI-2 (tumour necrosis factor alpha protease inhibitor) [Chaudhuri 2016]; 3,3'-([[2-(hydroxyamino)-2-oxoethyl]imino]dimethanediyl)dibenzamide [Ramsbeck 2018]; 3,3'-([[2-(hydroxyamino)-2-oxoethyl]imino]dimethanediyl)dibenzoic acid [Ramsbeck 2018]; 3-([(3-fluoro-4-methoxybenzyl)[2-(hydroxyamino)-2-oxoethyl]amino]methyl)benzoic acid [Ramsbeck 2018]
Inhibitors (-) in Homo sapiens: 3-([[(1R)-2-(hydroxyamino)-2-oxo-1-phenylethyl]amino]methyl)benzoic acid [Ramsbeck 2018]; 3-([[(1S)-2-(hydroxyamino)-2-oxo-1-phenylethyl]amino]methyl)benzoic acid [Ramsbeck 2018]; 3-([[(2R)-1-(hydroxyamino)-1-oxo-3-phenylpropan-2-yl]amino]methyl)benzoic acid [Ramsbeck 2018]; 3-([[(2R)-1-(hydroxyamino)-1-oxopropan-2-yl]amino]methyl)benzoic acid [Ramsbeck 2018]; 3-([[(2R)-1-(hydroxyamino)-3-methyl-1-oxobutan-2-yl]amino]methyl)benzoic acid [Ramsbeck 2018]; 3-([[(2R)-3-carboxy-1-(hydroxyamino)-1-oxopropan-2-yl]amino]methyl)benzoic acid [Ramsbeck 2018]; 3-([[(2R)-4-carboxy-1-(hydroxyamino)-1-oxobutan-2-yl]amino]methyl)benzoic acid [Ramsbeck 2018]; 3-([[(2S)-1-(hydroxyamino)-1-oxo-3-phenylpropan-2-yl]amino]methyl)benzoic acid [Ramsbeck 2018]; 3-([[(2S)-1-(hydroxyamino)-1-oxopropan-2-yl]amino]methyl)benzoic acid [Ramsbeck 2018]; 3-([[(2S)-1-(hydroxyamino)-3-methyl-1-oxobutan-2-yl]amino]methyl)benzoic acid [Ramsbeck 2018]; 3-([[(2S)-3-carboxy-1-(hydroxyamino)-1-oxopropan-2-yl]amino]methyl)benzoic acid [Ramsbeck 2018]; 3-([[(2S)-4-carboxy-1-(hydroxyamino)-1-oxobutan-2-yl]amino]methyl)benzoic acid [Ramsbeck 2018]; 3-([[2-(hydroxyamino)-2-oxoethyl]amino]methyl)benzoic acid [Ramsbeck 2018]; 3-([[2-(hydroxyamino)-2-oxoethyl][(4-methoxyphenyl)sulfonyl]amino]methyl)benzenecarboperoxoic acid [Ramsbeck 2018]; 3-[(3-carboperoxybenzyl)[2-(hydroxyamino)-2-oxoethyl]sulfamoyl]benzoic acid [Ramsbeck 2018]; 3-[[(2,6-difluoro-4-methoxyphenyl)methyl-[2-(hydroxyamino)-2-oxoethyl]amino]methyl]benzoic acid [Ramsbeck 2018]; 3-[[(4-carboxyphenyl)methyl-[2-(hydroxyamino)-2-oxoethyl]amino]methyl]benzoic acid [Ramsbeck 2018]; 3-[[(4-chlorophenyl)methyl-[2-(hydroxyamino)-2-oxoethyl]amino]methyl]benzoic acid [Ramsbeck 2018]; 3-[[(4-cyanophenyl)methyl-[2-(hydroxyamino)-2-oxoethyl]amino]methyl]benzoic acid [Ramsbeck 2018]; 3-[[(4-fluorophenyl)methyl-[2-(hydroxyamino)-2-oxoethyl]amino]methyl]benzoic acid [Ramsbeck 2018]; 3-[[1,3-benzodioxol-5-ylmethyl-[2-(hydroxyamino)-2-oxoethyl]amino]methyl]benzoic Acid [Ramsbeck 2018]; 3-[[benzyl-[2-(hydroxyamino)-2-oxoethyl]amino]methyl]benzoic acid [Ramsbeck 2018]; 3-[[[2-(hydroxyamino)-2-oxo-ethyl]-[(4-biphenyl)methyl]amino]methyl]benzoic acid [Ramsbeck 2018]; 3-[[[2-(hydroxyamino)-2-oxo-ethyl]-[(4-propoxyphenyl)methyl]amino]methyl]benzoic acid [Ramsbeck 2018]; 3-[[[2-(hydroxyamino)-2-oxoethyl]-(p-tolylmethyl)amino]methyl]benzoic acid [Ramsbeck 2018]; 3-[[[2-(hydroxyamino)-2-oxoethyl]-[(3-methoxyphenyl)methyl]amino]methyl]benzoic acid [Ramsbeck 2018]
Inhibitors (-) in Homo sapiens: 3-[[[2-(hydroxyamino)-2-oxoethyl]-[(4-methoxyphenyl)methyl]-amino]methyl]benzoic acid [Ramsbeck 2018]; 3-[[[3-(hydroxyamino)-3-oxopropyl]-[(4-methoxyphenyl)-methyl]amino]methyl]benzoic acid [Ramsbeck 2018]; 3-[[[4-(hydroxyamino)-4-oxobutyl]-[(4-methoxyphenyl)methyl]amino]methyl]benzoic acid [Ramsbeck 2018]; 4,4'-([[2-(hydroxyamino)-2-oxoethyl]imino]dimethanediyl)dibenzoic acid [Ramsbeck 2018]; diethyl 3,3'-([[2-(hydroxyamino)-2-oxoethyl]imino]dimethanediyl)dibenzoate [Ramsbeck 2018]; structure-guided design, synthesis, and characterization of next-generation meprin beta inhibitors, overview. Molecular docking of compounds 6a, 8a, and 8i, to meprin beta using the crystal structure, PDB ID 4GWN, with manual replacement of Cd2+ by Zn2+. Cell viability assay is assessed in human hepatocellular carcinoma cell line Hep-G2 and in human neuroblastoma cell line SH-SY5Y [Ramsbeck 2018]; N2,N2-bis(1,3-benzodioxol-5-ylmethyl)-N-hydroxyglycinamide [Ramsbeck 2018]; N2,N2-bis(2,4-difluoro-3-hydroxybenzyl)-N-hydroxyglycinamide [Ramsbeck 2018]; N2,N2-bis(2,4-difluoro-3-methoxybenzyl)-N-hydroxyglycinamide [Ramsbeck 2018]; N2,N2-bis(2,6-difluoro-3-hydroxybenzyl)-N-hydroxyglycinamide [Ramsbeck 2018]; N2,N2-bis(2-fluoro-3-hydroxybenzyl)-N-hydroxyglycinamide [Ramsbeck 2018]; N2,N2-bis(3,5-difluoro-4-hydroxybenzyl)-N-hydroxyglycinamide [Ramsbeck 2018]; N2,N2-bis(3-cyanobenzyl)-N-hydroxyglycinamide [Ramsbeck 2018]; N2,N2-bis(4-chloro-2-fluoro-3-hydroxybenzyl)-N-hydroxyglycinamide [Ramsbeck 2018]; N2,N2-bis(4-chloro-2-fluoro-3-methoxybenzyl)-N-hydroxyglycinamide [Ramsbeck 2018]; N2,N2-bis(4-fluoro-3-hydroxybenzyl)-N-hydroxyglycinamide [Ramsbeck 2018]; N2,N2-bis[3-(difluoromethoxy)benzyl]-N-hydroxyglycinamide [Ramsbeck 2018]; Abz-MGWMDEIDK(Dnp)SG-OH (substrate inhibition) [Schlenzig 2015]; NF 449 (4,4',4'',4'''-[carbonyl- bis[imino-5,1,3-benzenetriyl-bis-(carbonylimino)]]tetrakis-(benzene-1,3-disulfonic acid)) [Schlenzig 2015]; NNGH [Schlenzig 2015]; PPNDS [Schlenzig 2015]
Ki in Homo sapiens: 0.002 mM for actinonin (pH and temperature not specified in the publication) [Broder 2013a, Madoux 2014, Ramsbeck 2017]; 0.0074 mM for N4-hydroxy-N1-[3-(1H-indol-3-yl)-1-(methylamino)-1-oxopropan-2-yl]-2-(2-methylpropyl)butanediamide (pH and temperature not specified in the publication) [Broder 2013a]; 0.0089 mM for galardin (pH and temperature not specified in the publication) [Broder 2013a, Chaudhuri 2016]; 0.014 mM for DL-Pro-DL-Leu-Gly-NH2 (pH and temperature not specified in the publication) [Broder 2013a]; 0.018 mM for batimastat (pH and temperature not specified in the publication) [Broder 2013a]; 0.41 mM for captopril (pH and temperature not specified in the publication) [Broder 2013a]; inhibition kinetics, overview [Madoux 2014]; 0.000008 mM for 3-[(E)-[4-formyl-5-hydroxy-6-methyl-3-[(phosphonooxy)methyl]pyridin-2-yl]diazenyl]-7-nitronaphthalene-1,5-disulfonic acid (pH 7.5, 25°C) [Madoux 2014]; 0.00007 mM for NF449 (pH 7.5, 25°C) [Madoux 2014]; inhibition kinetics [Schulze 2018]; 0.00003 mM for 3-[[(3-carboxyphenyl)sulfonyl-[2-(hydroxyamino)-2-oxo-ethyl]amino]methyl]benzoic acid (pH 7.5, 30°C, recombinant enzyme) [Schulze 2018]; 0.00003 mM for 3-[[[2-(hydroxyamino)-2-oxo-ethyl]-(4-methoxyphenyl)sulfonylamino]methyl]benzoic acid (pH 7.5, 30°C, recombinant enzyme) [Schulze 2018]; 0.00003 mM for 3-[[(3-carboxyphenyl)sulfonyl-[2-(hydroxyamino)-2-oxo-ethyl]amino]methyl]benzoic acid (pH 7.4, 30°C, recombinant enzyme) [Schulze 2018]; 0.00003 mM for 3-[[[2-(hydroxyamino)-2-oxo-ethyl]-(4-methoxyphenyl)sulfonylamino]methyl]benzoic acid (pH 7.4, 30°C, recombinant enzyme) [Schulze 2018]; 0.0003 mM for actinonin (pH 7.5, 30°C, recombinant enzyme) [Schulze 2018]; 0.0003 mM for actinonin (pH 7.4, 30°C, recombinant enzyme) [Schulze 2018]; 0.000008 mM for PPNDS (pH and temperature not specified in the publication) [Ramsbeck 2017]; 0.000022 mM for NF449 (pH and temperature not specified in the publication) [Ramsbeck 2017]; 0.0074 mM for N-isobutyl-N-(4-methoxyphenylsulfonyl)glycyl hydroxamic acid (pH and temperature not specified in the publication) [Ramsbeck 2017]; 0.014 mM for Pro-Leu-Gly-hydroxamate (pH and temperature not specified in the publication) [Chaudhuri 2016]; 0.041 mM for captopril (pH and temperature not specified in the publication) [Chaudhuri 2016]; 0.017 mM for NF 449 (pH 8.0, 37°C, recombinant enzyme) [Schlenzig 2015]; 0.232 mM for actinonin (pH 8.0, 37°C, recombinant enzyme) [Schlenzig 2015]; 2.64 mM for PPNDS (pH 8.0, 37°C, recombinant enzyme) [Schlenzig 2015]
Ki in Homo sapiens: 8.58 mM for NNGH (pH 8.0, 37°C, recombinant enzyme) [Schlenzig 2015]; 52.9 mM for Abz-MGWMDEIDK(Dnp)SG-OH (pH 8.0, 37°C, recombinant enzyme) [Schlenzig 2015]

References:
[Wolz 1995] Wolz, R.L.; Bond, J.S. Meprins A and B (1995), Methods Enzymol., 248, 325-345.
[Herzog 2005] Herzog, C.; Kaushal, G.P.; Haun, R.S. Generation of biologically active interleukin-1beta by meprin B (2005), Cytokine, 31, 394-403.
[Ambort 2010] Ambort, D.; Brellier, F.; Becker-Pauly, C.; Stoecker, W.; Andrejevic-Blant, S.; Chiquet, M.; Sterchi, E.E. Specific processing of tenascin-C by the metalloprotease meprinbeta neutralizes its inhibition of cell spreading (2010), Matrix Biol., 29, 31-42.
[Garcํa-Caballero 2011] Garcํa-Caballero, A.; Ishmael, S.; Dang, Y.; Gillie, D.; Bond, J.; Milgram, S.; Stutts, M. Activation of the epithelial sodium channel by the metalloprotease meprin beta subunit (2011), Channels, 5, 14-22.
[Jefferson 2011] Jefferson, T.; Causevic, M.; auf dem Keller, U.; Schilling, O.; Isbert, S.; Geyer, R.; Maier, W.; Tschickardt, S.; Jumpertz, T.; Weggen, S.; Bond, J.S.; Overall, C.M.; Pietrzik, C.U.; Becker-Pauly, C. Metalloprotease meprin beta generates nontoxic N-terminal amyloid precursor protein fragments in vivo (2011), J. Biol. Chem., 286, 27741-27750.
[Broder 2013a] Broder, C.; Becker-Pauly, C. The metalloproteases meprin alpha and meprin beta: Unique enzymes in inflammation, neurodegeneration, cancer and fibrosis (2013), Biochem. J., 450, 253-264.
[Madoux 2014] Madoux, F.; Tredup, C.; Spicer, T.P.; Scampavia, L.; Chase, P.S.; Hodder, P.S.; Fields, G.B.; Becker-Pauly, C.; Minond, D. Development of high throughput screening assays and pilot screen for inhibitors of metalloproteases meprin alpha and beta (2014), Biopolymers, 102, 396-406.
[Arnold 2015] Arnold, P.; Schmidt, F.; Prox, J.; Zunke, F.; Pietrzik, C.; Lucius, R.; Becker-Pauly, C. Calcium negatively regulates meprin beta activity and attenuates substrate cleavage (2015), FASEB J., 29, 3549-3557.
[Li 2014] Li, Y.; Fan, Y.; Tang, J.; Li, J.; Yu, C. Meprin-beta regulates production of pro-inflammatory factors via a disintegrin and metalloproteinase-10 (ADAM-10) dependent pathway in macrophages (2014), Int. Immunopharmacol., 18, 77-84.
[Bien 2012] Bien, J.; Jefferson, T.; Causevic, M.; Jumpertz, T.; Munter, L.; Multhaup, G.; Weggen, S.; Becker-Pauly, C.; Pietrzik, C. The metalloprotease meprin beta generates amino terminal-truncated amyloid beta peptide species (2012), J. Biol. Chem., 287, 33304-33313.
[Keiffer 2014] Keiffer, T.R.; Bond, J.S. Meprin metalloproteases inactivate interleukin 6 (2014), J. Biol. Chem., 289, 7580-7588.
[Chaudhuri 2014] Chaudhuri, A.; Sarkar, I.; Chakraborty, S. Comparative analysis of binding sites of human meprins with hydroxamic acid derivative by molecular dynamics simulation study (2014), J. Biomol. Struct. Dyn., 32, 1969-1978.
[Prox 2015] Prox, J.; Arnold, P.; Becker-Pauly, C. Meprin alpha and meprin beta: procollagen proteinases in health and disease (2015), Matrix Biol., 44-46, 7-13.
[Arolas 2012] Arolas, J.; Broder, C.; Jefferson, T.; Guevara, T.; Sterchi, E.; Bode, W.; Stoecker, W.; Becker-Pauly, C.; Gomis-Rueth, F. Structural basis for the sheddase function of human meprin beta metalloproteinase at the plasma membrane (2012), Proc. Natl. Acad. Sci. USA, 109, 16131-16136.
[Schulze 2018] Schulze, A.; Wermann, M.; Demuth, H.U.; Yoshimoto, T.; Ramsbeck, D.; Schlenzig, D.; Schilling, S. Continuous assays for meprin alpha and beta using prolyl tripeptidyl aminopeptidase (PtP) from Porphyromonas gingivalis (2018), Anal. Biochem., 559, 11-16 .
[Jaeckle 2015] Jaeckle, F.; Schmidt, F.; Wichert, R.; Arnold, P.; Prox, J.; Mangold, M.; Ohler, A.; Pietrzik, C.U.; Koudelka, T.; Tholey, A.; Guetschow, M.; Stirnberg, M.; Becker-Pauly, C. Metalloprotease meprin beta is activated by transmembrane serine protease matriptase-2 at the cell surface thereby enhancing APP shedding (2015), Biochem. J., 470, 91-103 .
[Ramsbeck 2017] Ramsbeck, D.; Hamann, A.; Schlenzig, D.; Schilling, S.; Buchholz, M. First insight into structure-activity relationships of selective meprin beta inhibitors (2017), Bioorg. Med. Chem. Lett., 27, 2428-2431 .
[Schneppenheim 2017] Schneppenheim, J.; Scharfenberg, F.; Lucius, R.; Becker-Pauly, C.; Arnold, P. Meprin beta and BMP-1 are differentially regulated by CaCl2 (2017), Cell Calcium, 65, 8-13 .
[Scharfenberg 2019] Scharfenberg, F.; Armbrust, F.; Marengo, L.; Pietrzik, C.; Becker-Pauly, C. Regulation of the alternative beta-secretase meprin beta by ADAM-mediated shedding (2019), Cell. Mol. Life Sci., 76, 3193-3206 .
[Chaudhuri 2016] Chaudhuri, A.; Bera, A.K.; Sarkar, I.; Chakraborty, S. Insights from analysis of binding sites of human meprins screening of inhibitors by molecular dynamics simulation study (2016), Comb. Chem. High Throughput Screen., 19, 246-258 .
[Wichert 2019] Wichert, R.; Scharfenberg, F.; Colmorgen, C.; Koudelka, T.; Schwarz, J.; Wetzel, S.; Potempa, B.; Potempa, J.; Bartsch, J.W.; Sagi, I.; Tholey, A.; Saftig, P.; Rose-John, S.; Becker-Pauly, C. Meprin beta induces activities of A disintegrin and metalloproteinases 9, 10, and 17 by specific prodomain cleavage (2019), FASEB J., 33, 11925-11940 .
[Becker-Pauly 2016] Becker-Pauly, C.; Pietrzik, C.U. The metalloprotease meprin beta is an alternative beta-secretase of APP (2016), Front. Mol. Neurosci., 9, 159 .
[Schaeffler 2019] Schaeffler, H.; Li, W.; Helm, O.; Krueger, S.; Boeger, C.; Peters, F.; Roecken, C.; Sebens, S.; Lucius, R.; Becker-Pauly, C.; Arnold, P. The cancer-associated meprin beta variant G32R provides an additional activation site and promotes cancer cell invasion (2019), J. Cell Sci., 132, jes220665 .
[Ramsbeck 2018] Ramsbeck, D.; Hamann, A.; Richter, G.; Schlenzig, D.; Geissler, S.; Nykiel, V.; Cynis, H.; Schilling, S.; Buchholz, M. Structure-guided design, synthesis, and characterization of next-generation meprin beta inhibitors (2018), J. Med. Chem., 61, 4578-4592 .
[Becker-Pauly 2015] Becker-Pauly, C.; Rose-John, S. Meprin and ADAM metalloproteases two sides of the same coin? (2015), Matrix Metalloproteinase Biology (ed. Sagi I. and Gaffney J.P.), 2015, 115-130 .
[Schlenzig 2015] Schlenzig, D.; Wermann, M.; Ramsbeck, D.; Moenke-Wedler, T.; Schilling, S. Expression, purification and initial characterization of human meprin beta from Pichia pastoris (2015), Protein Expr. Purif., 116, 75-81 .